dexbrompheniramine
Homo sapiens, Comparative Toxicogenomics Database, MeSH C015121

Dexbrompheniramine results in decreased activity of protein:
- KCNH2 (PMID 28551711)

Interactions in context:
- dexbrompheniramine inhibits the reaction [SLC22A2 protein results in increased uptake of 4-(4-dimethylaminostyryl)-1-methylpyridinium] (PMID 21599003)
